Curated chemical-gene interactions, Comparative Toxicogenomics Database
Organism: Rattus norvegicus

Effects on cell and tissue processes:
- [Cisplatin affects carnitine metabolic process] which results in decreased abundance of the compound, in Serum (PMID 39182635)

Compound: 3-methylbutyrylcarnitine (MeSH C027333)
